Organism: Methylacidiphilum infernorum (isolate V4) (Methylokorus infernorum (strain V4))

Sub-pathway: isopentenyl diphosphate from 1-deoxy-D-xylulose 5-phosphate
Step 3 of 6: 4-diphosphocytidyl-2-C-methyl-D-erythritol kinase, gene ispE (Minf_1286), UniProt B3DVI7, EC 2.7.1.148
  4-CDP-2-C-methyl-D-erythritol + ATP = 4-CDP-2-C-methyl-D-erythritol 2-phosphate + ADP + H(+) [RHEA:18437]
  Function: Catalyzes the phosphorylation of the position 2 hydroxy group of 4-diphosphocytidyl-2C-methyl-D-erythritol.
  Evidence for the pathway: by sequence model

Pathway: isopentenyl diphosphate biosynthesis via DXP pathway (isoprenoid biosynthesis) in Methylacidiphilum infernorum (isolate V4) (Methylokorus infernorum (strain V4)).
